1-hexadecanoyl-2,3-di-(9Z)-octadecenoyl-sn-glycerol + 9-hydroxy-octadecanoate = 1-hexadecanoyl-3-(9Z)-octadecenoyl-sn-glycerol + 9-(9Z-octadecenoyloxy)-octadecanoate
Rhea reaction RHEA:75035

Left side:
- 1-hexadecanoyl-2,3-di-(9Z)-octadecenoyl-sn-glycerol [1-palmitoyl-2,3-dioleoyl-sn-glycerol]: CHEBI:75847; formula C55H102O6, charge 0; SMILES CCCCCCCC/C=C\CCCCCCCC(=O)OC[C@@H](COC(=O)CCCCCCCCCCCCCCC)OC(=O)CCCCCCC/C=C\CCCCCCCC
- 9-hydroxy-octadecanoate [9-hydroxyoctadecanoate]: CHEBI:136286; formula C18H35O3, charge -1; SMILES CCCCCCCCCC(O)CCCCCCCC(=O)[O-]
Right side:
- 1-hexadecanoyl-3-(9Z)-octadecenoyl-sn-glycerol [1-palmitoyl-3-oleoyl-sn-glycerol]: CHEBI:75868; formula C37H70O5, charge 0; SMILES CCCCCCCC/C=C\CCCCCCCC(=O)OC[C@H](O)COC(=O)CCCCCCCCCCCCCCC
- 9-(9Z-octadecenoyloxy)-octadecanoate [9-[(9Z)-octadecenoyloxy]octadecanoate]: CHEBI:136282; formula C36H67O4, charge -1; SMILES CCCCCCCC/C=C\CCCCCCCC(=O)OC(CCCCCCCCC)CCCCCCCC(=O)[O-]
Reaction SMILES (left to right): CCCCCCCC/C=C\CCCCCCCC(=O)OC[C@@H](COC(=O)CCCCCCCCCCCCCCC)OC(=O)CCCCCCC/C=C\CCCCCCCC.CCCCCCCCCC(O)CCCCCCCC(=O)[O-]>>CCCCCCCC/C=C\CCCCCCCC(=O)OC[C@H](O)COC(=O)CCCCCCCCCCCCCCC.CCCCCCCC/C=C\CCCCCCCC(=O)OC(CCCCCCCCC)CCCCCCCC(=O)[O-]
Status: approved, chemically balanced.
Specific form of: 9-hydroxy-octadecanoate + a triacylglycerol = 9-(acyloxy)-octadecanoate + a 1,3-diacylglycerol (RHEA:77987)

Enzymes curated in Swiss-Prot (4 proteins, 4 organisms):
- Homo sapiens (Human): PNPLA2, Patatin-like phospholipase domain-containing protein 2 (Q96AD5; experimental; PMID:35676490)
- Mus musculus (Mouse): Pnpla2, Patatin-like phospholipase domain-containing protein 2 (Q8BJ56; experimental; PMID:35676490)
- Bos taurus (Bovine): PNPLA2, Patatin-like phospholipase domain-containing protein 2 (Q2KI18; by similarity)
- Rattus norvegicus (Rat): Pnpla2, Patatin-like phospholipase domain-containing protein 2 (P0C548; by similarity)

Literature: PMID:35676490
